Igbp1b (MGI:MGI:1354380)
Organism: Mus musculus
Type: Gene Ontology causal activity model

Annotated activities:
- Igbp1b acts causally upstream of or within signal transduction [author statement supported by traceable reference: PMID 10491115]
- Igbp1b has phosphatase regulator activity [author statement supported by traceable reference: PMID 10491115]
- Igbp1b has protein binding; input Ppp2ca [physical interaction: PMID 10491115]